a 3beta-hydroxy-4beta-hydroxymethyl-4alpha-methylsteroid (cpd38431) in ModelSEED biochemistry

formula C21H35O2R, charge 0; SMILES *C1CCC2C3CCC4C(C)(CC[C@H](O)[C@]4(C)CO)C3CCC12C

MetaCyc 3beta-OH-4bMOH-4aM-Sterols; ChEBI 143566

Formed in:
- NADH + O2 + H+ + a 3beta-hydroxy-4,4-dimethylsteroid <=> H2O + NAD + a 3beta-hydroxy-4beta-hydroxymethyl-4alpha-methylsteroid (rxn54787)
Consumed in:
- NADH + O2 + H+ + a 3beta-hydroxy-4beta-hydroxymethyl-4alpha-methylsteroid <=> 2 H2O + NAD + a 3beta-hydroxy-4beta-formyl-4alpha-methylsteroid (rxn54788)